Organism: Homo sapiens

Regulation collected from pathway and interaction resources:
1. AR (Androgen receptor) regulates transcription of [this gene product] [HTRIdb; PMID 20610535]
2. E2F4 (Transcription factor E2F4) regulates transcription of [this gene product] [HTRIdb; PMID 17531812]

Intercellular roles and location: intracellular

Target: MRPL50
Identifier: Q8N5N7
Protein name: Large ribosomal subunit protein mL50